Olopatadine Hydrochloride
Rattus norvegicus, Comparative Toxicogenomics Database, MeSH D000069605

Interactions in context:
- Olopatadine Hydrochloride inhibits the reaction [Toluene 2,4-Diisocyanate results in increased expression of HRH1 mRNA] (PMID 18360087, 19075512)
- Olopatadine Hydrochloride inhibits the reaction [Toluene 2,4-Diisocyanate results in increased expression of IL4 mRNA] (PMID 19075512)

Effects on cell and tissue processes:
- [Olopatadine Hydrochloride binds to and results in decreased activity of HRH1 protein] inhibits the reaction [Histamine results in increased vasoconstriction], in Mesenteric Arteries (PMID 16337938)
- [Olopatadine Hydrochloride binds to and results in decreased activity of HRH1 protein] inhibits the reaction [Histamine results in increased vasodilation], in Mesenteric Arteries (PMID 16337938)
